Organism: Arabidopsis thaliana
Source: ATRM (Arabidopsis Transcriptional Regulatory Map)

Activated targets (13):
- CYP86C3 (AT1G13140), cytochrome P450, family 86, subfamily C, polypeptide 3: PMID 20118226
- AT1G59740, Major facilitator superfamily protein: PMID 20118226
- AT1G66850, Bifunctional inhibitor/lipid-transfer protein/seed storage 2S albumin superfamily protein: PMID 20118226
- TSM1 (AT1G67990), S-adenosyl-L-methionine-dependent methyltransferases superfamily protein: PMID 20118226
- AT1G73220, organic cation/carnitine transporter1: PMID 20118226
- SKS18 (AT1G75790), SKU5 similar 18: PMID 20118226
- AT1G75920, GDSL-like Lipase/Acylhydrolase superfamily protein: PMID 20118226
- ABCG26 (AT3G13220), ABC-2 type transporter family protein: PMID 20118226
- AT3G28740, Cytochrome P450 superfamily protein: PMID 20118226
- LTP12 (AT3G51590), lipid transfer protein 12: PMID 20118226
- AT4G00040, Chalcone and stilbene synthase family protein: PMID 20118226
- AT5G17050, UDP-glucosyl transferase 78D2: PMID 20118226
- KCS21 (AT5G49070), 3-ketoacyl-CoA synthase 21: PMID 20118226

Regulon: AMS regulon
Regulator gene: AT2G16910, basic helix-loop-helix (bHLH) DNA-binding superfamily protein
